Automatic matches of the figure's words to Homo sapiens gene names (unchecked): TLR7, CD4, IRF3

Caption: Innate and adaptive immune responses induced by Avian leukosis virus (ALV). (A) ALV infection in chickens may be recognized by TLR7 and melanoma differentiation-associated gene 5, followed by induction of innate immunity including differential expression of cytokine and interferon-stimulated genes (ISGs). (B) The expression of caspase-1 combined with adaptor NLRP3, IL-1β, and IL-18 increased in ALV-J-infected chick livers. (C) CD4+ T cell numbers decreased and CD8+ T cell numbers increased in the ALV-J-infected chicken spleen. (D) Infection with ALV results in three classical in vivo infection profiles including (1) V+A− (viremia, no neutralizing antibody); (2) V+A+ (viremia, with neutralizing antibody); and (3) V−A+ (no viremia, with neutralizing antibody). (E) The specific pathogen recognition receptors (PRRs) to recognize ALV pathogen-associated molecular patterns should be further studied. (F) ALV-A/B/J infection can increase chicken interferon regulatory factors 3 (IRF3) promoter activity in DF-1 cells. Transcription factor such as IRF3 and NF-κB responses to ALV should be further clarified. (G) DF-1 cells pretreated with recombinant chicken IFN-α can inhibit the replication of ALV-A/B/J. (H) Immune signaling pathway such as PRRs signaling pathway (toll-like receptor, RIG-I-like receptors, interferon-γ-inducible protein 16, and cyclic GMP-AMP synthase) and JAK-STAT signaling pathway responses to ALV should be clarified; the specific mechanism of the inflammatory response, particularly the role of inflammasomes in sensing ALV should be further studied. What immune evasion strategies were used by ALV? Which antiviral factors inhibit the production of ALV? (I) miR-23b promotes ALV-J replication by targeting IRF1. (J) What is the role of non-coding RNAs including miRNA, long non-coding RNA, and circular RNA in the regulation of innate and adaptive immunity induced by ALV? (K) ALV-J can infect chicken dendritic cells (DCs) during the early stages of differentiation and can trigger apoptosis. ALV-J inhibits the differentiation and maturation of DCs and alters cytokine expression that includes IL-1β, IL-8, and IFN-γ. Chicken macrophages are susceptible to ALV-J, and IL-1β, IL-6, ISG12-1, and Mx were altered. The interaction between ALV and macrophages, DCs, natural killer, B cells, CD4+, and CD8+ T cells needs to be further explored. The dotted line represents remaining processes not fully understood.
Paper: Immunity to Avian Leukosis Virus: Where Are We Now and What Should We Do?. Min Feng, et al. Front Immunol. 2016;7:624. PMC5174080, F1
Pathway figure: Innate and adaptive immune responses induced by Avian leukosis virus (ALV)
